Reaction: ATP + 2 H2O <-> 2 Phosphate + AMP (SABIO-RK)

Aedes albopictus: apyrase (EC 3.6.1.5), APY (E0D877). Source: Cloning, expression, and characterization of salivary apyrase from Aedes albopictus (PMID 21842387).
  - ATP + H2O => AMP + Phosphate; tissue salivary gland; cofactor Ca2+; rate law Michaelis-Menten; recombinant; pH 7.5, 37 °C; concentration(unknown compound) 0.02 mg/ml, concentration(ATP) 1e-05 to 0.0002 M, Vmax 0.00102 M s^-1 g^-1, concentration(Ca2+) 0.008 M, Km(ATP) 1.16e-05 M
Bos taurus: apyrase (EC 3.6.1.5).
  - ATP + H2O => AMP + Phosphate; rate law Competitive inhibition; pH 7.5, 37 °C; concentration(ATP) 1.25e-05 to 0.0001 M, Ki(beta,gamma-Methylene ATP) 1.7e-05 ± 2.1e-06 M, concentration(Ca2+) 0.008 M, concentration(beta,gamma-Methylene ATP) 2e-05 to 8e-05 M, concentration(unknown compound) 5e-05 mg/ml
Bos taurus: apyrase (EC 3.6.1.5), ENTPD1 (O18956). Source: Hydrolysis of P2-purinoceptor agonists by a purified ectonucleotidase from the bovine aorta, the ATP-diphosphohydrolase (PMID 8630086).
  - H2O + ATP => AMP + Phosphate; tissue aorta; cofactor Ca2+; rate law Michaelis-Menten; pH 7.5, 37 °C; concentration(Ca2+) 0.008 M, Km(ATP) 1.41e-05 ± 1.3e-06 M, Vmax 0.0002717 ± 1.667e-06 mol s^-1 g^-1, concentration(unknown compound) 5e-05 mg/ml, concentration(ATP) 6e-06 to 0.0001 M
  - H2O + ATP => Phosphate + AMP; tissue aorta; inhibited by alpha,beta-Methylene ATP; cofactor Ca2+; rate law Competitive inhibition; pH 7.5, 37 °C; Ki(alpha,beta-Methylene ATP) 1.8e-05 ± 4.2e-06 M, concentration(unknown compound) 5e-05 mg/ml, concentration(alpha,beta-Methylene ATP) 2e-05 to 8e-05 M, concentration(ATP) 1.25e-05 to 0.0001 M, concentration(Ca2+) 0.008 M
  - ATP + H2O => AMP + Phosphate; tissue aorta; inhibited by Adenosine 5'-O-(2-thiodiphosphate); cofactor Ca2+; rate law Competitive inhibition; pH 7.5, 37 °C; concentration(Adenosine 5'-O-(2-thiodiphosphate)) 2e-05 to 8e-05 M, Ki(Adenosine 5'-O-(2-thiodiphosphate)) 1.5e-05 ± 3e-06 M, concentration(Ca2+) 0.008 M, concentration(unknown compound) 5e-05 mg/ml, concentration(ATP) 1.25e-05 to 0.0001 M
  - ATP + H2O => AMP + Phosphate; tissue aorta; inhibited by beta,gamma-Imido-ATP; cofactor Ca2+; rate law Competitive inhibition; pH 7.5, 37 °C; concentration(ATP) 1.25e-05 to 0.0001 M, Ki(beta,gamma-Imido-ATP) 1.2e-05 ± 3e-06 M, concentration(unknown compound) 5e-05 mg/ml, concentration(Ca2+) 0.008 M, concentration(beta,gamma-Imido-ATP) 2e-05 to 8e-05 M
Gallus gallus: apyrase (EC 3.6.1.5).
  - H2O + ATP => Phosphate + AMP; pH 7.4, 37 °C; Km(ATP) 0.00051 M, concentration(Mg2+) 0.005 M
  - ATP + H2O => Phosphate + AMP; pH 6.4, 37 °C; concentration(Mg2+) 0.005 M, Km(ATP) 0.00013 M
Homo sapiens: apyrase (EC 3.6.1.5).
  - ATP + H2O => Phosphate + AMP; rate law Michaelis-Menten; pH 7.4, 37 °C; Km(ATP) 1.14e-05 ± 5.1e-06 M, concentration(ATP) 1e-06 to 0.0002 M, concentration(unknown compound) 0.0004 mg/ml, kcat/Km(ATP) 7250 M^-1 s^-1, kcat 0.0825 ± 0.0055 s^-1
Homo sapiens: apyrase (EC 3.6.1.5), ENTPD3 (O75355). Source: Site-directed mutagenesis of a human brain ecto-apyrase: evidence that the E-type ATPases are related to the actin/heat shock 70/sugar kinase superfamily (PMID 9890913).
  - H2O + ATP => AMP + Phosphate; tissue brain; rate law Michaelis-Menten; recombinant; pH 7.4, 37 °C; concentration(ATP) 9e-06 to 0.0025 M, Vmax 3.389e-05 ± 2.778e-07 mol s^-1 g^-1, Km(ATP) 0.000128 ± 4e-06 M
  - H2O + ATP => AMP + Phosphate; tissue brain; Km(ATP) 9.6e-05 ± 1.3e-05 M, Vmax 1.389e-06 ± 1.667e-07 mol s^-1 g^-1, concentration(ATP) 9e-06 to 0.0025 M
  - H2O + ATP => AMP + Phosphate; tissue brain; concentration(ATP) 9e-06 to 0.0025 M, Vmax 3.333e-06 ± 1.389e-07 mol s^-1 g^-1, Km(ATP) 8.5e-05 ± 6e-06 M
  - ATP + H2O => Phosphate + AMP; tissue brain; concentration(ATP) 9e-06 to 0.0025 M, Vmax 8.333e-07 ± 1.667e-07 mol s^-1 g^-1, Km(ATP) 5.7e-05 ± 9e-06 M
  - ATP + H2O => AMP + Phosphate; tissue brain; Km(ATP) 0.000123 ± 6e-06 M, Vmax 2.75e-05 ± 5.556e-07 mol s^-1 g^-1, concentration(ATP) 9e-06 to 0.0025 M
Homo sapiens: apyrase (EC 3.6.1.5), ENTPD1 (P49961). Source: Comparative hydrolysis of P2 receptor agonists by NTPDases 1, 2, 3 and 8 (PMID 18404504).
  - ATP + H2O => Phosphate + AMP; cofactor Ca2+; rate law Michaelis-Menten; recombinant; pH 7.4, 37 °C; concentration(ATP) 2e-05 to 0.0015 M, concentration(Ca2+) 0.005 M, Vmax 1.567e-05 ± 3.333e-07 mol s^-1 g^-1, Km(ATP) 1.7e-05 ± 1e-06 M
Homo sapiens: apyrase (EC 3.6.1.5), ENTPD1 (P49961). Source: Purification and properties of human placental ATP diphosphohydrolase (PMID 8529670).
  - H2O + ATP => Phosphate + AMP; tissue placenta; cofactor Mg2+; rate law Michaelis-Menten; pH 8, 30 °C; Km(ATP) 1e-05 M, concentration(ATP) 0 to 0.0004 M, concentration(Mg2+) 0.001 M
Homo sapiens: apyrase (EC 3.6.1.5), ENTPD8 (Q5MY95). Source: Molecular cloning and characterization of expressed human ecto-nucleoside triphosphate diphosphohydrolase 8 (E-NTPDase 8) and its soluble extracellular domain (PMID 16752921).
  - H2O + ATP => Phosphate + AMP; tissue liver; cofactor Mg2+; recombinant; pH 7.5, 37 °C; concentration(unknown compound) 0.03 mg/ml, concentration(ATP) 0.0025 M, concentration(Mg2+) 0.0025 M, Km(ATP) 0.000226 ± 2.8e-06 M
  - H2O + ATP => AMP + Phosphate; tissue liver; cofactor Ca2+; recombinant; pH 7.5, 37 °C; concentration(unknown compound) 0.03 mg/ml, concentration(ATP) 0.0025 M, concentration(Ca2+) 0.0025 M, Km(ATP) 0.000135 ± 1.2e-05 M
  - ATP + H2O => Phosphate + AMP; tissue liver; cofactor Mg2+; recombinant; pH 7.5, 37 °C; concentration(ATP) 0.0025 M, Km(ATP) 5.1e-06 ± 4e-07 M, concentration(Mg2+) 0.0025 M
  - H2O + ATP => Phosphate + AMP; tissue liver; cofactor Ca2+; recombinant; pH 7.5, 37 °C; concentration(Ca2+) 0.0025 M, Km(ATP) 3.9e-05 ± 7e-06 M, concentration(ATP) 0.0025 M
Homo sapiens: apyrase (EC 3.6.1.5), ENTPD2 (Q9Y5L3). Source: Functional expression of a cDNA encoding a human ecto-ATPase (PMID 10510450).
  - ATP + H2O => AMP + Phosphate; tissue ECV304 cell; rate law Michaelis-Menten; recombinant; pH 7.4, 37 °C; concentration(ATP) 1e-06 to 0.001 M, Km(ATP) 0.000394 ± 6.2e-05 M
Homo sapiens: apyrase (EC 3.6.1.5), ENTPD2 (Q9Y5L3). Source: Enzymatic and transcriptional regulation of human ecto-ATPase/E-NTPDase 2 (PMID 14522593).
  - ATP + H2O => AMP + Phosphate; tissue small cell lung cancer cell; cofactor Mg2+; rate law Michaelis-Menten; recombinant; pH 7.5, 37 °C; Km(ATP) 0.00021 ± 2.2e-05 M, concentration(Mg2+) 0.005 M, concentration(unknown compound) 0.004 to 0.01 mg/ml
Mus musculus: apyrase (EC 3.6.1.5), Entpd1 (P55772). Source: Comparative hydrolysis of P2 receptor agonists by NTPDases 1, 2, 3 and 8 (PMID 18404504).
  - H2O + ATP => Phosphate + AMP; cofactor Ca2+; rate law Michaelis-Menten; recombinant; pH 7.4, 37 °C; concentration(Ca2+) 0.005 M, concentration(ATP) 2e-05 to 0.0015 M, Km(ATP) 1.2e-05 ± 1e-06 M, Vmax 2.967e-05 ± 6.667e-07 mol s^-1 g^-1
Rattus norvegicus: apyrase (EC 3.6.1.5), Entpd1 (P97687). Source: The transmembrane domains of ectoapyrase (CD39) affect its enzymatic activity and quaternary structure (PMID 9733785).
  - ATP + H2O => Phosphate + AMP; tissue brain; cofactor Ca2+; Km(ATP) 0.00022 M, concentration(Ca2+) 0.0005 M
  - ATP + H2O => AMP + Phosphate; tissue brain; cofactor Ca2+; recombinant; pH 7.4, 37 °C; concentration(Ca2+) 0.0005 M, Km(ATP) 7.5e-05 M
Sus scrofa: apyrase (EC 3.6.1.5). Source: Identification and characterization of a novel hepatic canalicular ATP diphosphohydrolase (PMID 10681547).
  - H2O + ATP => Phosphate + AMP; tissue liver; rate law Michaelis-Menten; pH 7.4, 37 °C; Vmax 0.0001417 mol s^-1 g^-1, concentration(unknown compound) 6.8e-05 mg/ml, Km(ATP) 0.0001 M, concentration(ATP) 2.5e-05 to 0.001 M
Sus scrofa: apyrase (EC 3.6.1.5), ENTPD1 (Q9MYU4). Source: Purification and characterization of NTPDase1 (ecto-apyrase) and NTPDase2 (ecto-ATPase) from porcine brain cortex synaptosomes (PMID 12899702).
  - ATP + H2O => AMP + Phosphate; tissue brain; rate law Michaelis-Menten; pH 7.6, 37 °C; Km(ATP) 9.7e-05 ± 9e-08 M, kcat 860 s^-1, concentration(ATP) 1e-05 to 0.002 M, kcat/Km(ATP) 9e+06 M^-1 s^-1
  - ATP + H2O => AMP + Phosphate; tissue brain; inhibited by 1-Naphthol-3,6-disulfonic acid; rate law Competitive inhibition; pH 7.6, 37 °C; concentration(ATP) 0.002 M, Ki(1-Naphthol-3,6-disulfonic acid) 0.000103 ± 1.2e-06 M
  - ATP + H2O => Phosphate + AMP; tissue brain; inhibited by Suramin; rate law Noncompetitive inhibition; pH 7.6, 37 °C; Ki(Suramin) 0.0018 ± 0.0006 M, concentration(ATP) 0.002 M
  - H2O + ATP => Phosphate + AMP; tissue brain; inhibited by Azide; rate law Noncompetitive inhibition; pH 7.6, 37 °C; Ki(Azide) 0.012 ± 0.0006 M, concentration(ATP) 0.002 M